MNXR116308: 5-methylsalicylate hydroxylase

Reaction: NADH (MNXM10) + 5-methylsalicylate (MNXM14919) + 2 H(+) (MNXM1) + O2 (MNXM735438) = CO2 (MNXM13) + NAD(+) (MNXM8) + 4-methylcatechol (MNXM961) + H2O (WATER)
Mass and charge balanced.
Compounds:
- NADH (MNXM10; chebi:57945), C21H27N7O14P2, charge -2, SMILES NC(=O)C1=CN([C@@H]2O[C@H](COP(=O)([O-])OP(=O)([O-])OC[C@H]3O[C@@H](N4C=NC5=C4N=CN=C5N)[C@H](O)[C@@H]3O)[C@@H](O)[C@H]2O)C=CC1
- 5-methylsalicylate (MNXM14919; chebi:231635), C8H7O3, charge -1, SMILES CC1=CC=C(O)C(C(=O)[O-])=C1
- H(+) (MNXM1; mnx:PROTON), H, charge 1, SMILES [H+]
- O2 (MNXM735438; chebi:15379), O2, charge 0, SMILES O=O
- CO2 (MNXM13; chebi:16526), CO2, charge 0, SMILES O=C=O
- NAD(+) (MNXM8; chebi:57540), C21H26N7O14P2, charge -1, SMILES NC(=O)C1=CC=C[N+]([C@@H]2O[C@H](COP(=O)([O-])OP(=O)([O-])OC[C@H]3O[C@@H](N4C=NC5=C4N=CN=C5N)[C@H](O)[C@@H]3O)[C@@H](O)[C@H]2O)=C1
- 4-methylcatechol (MNXM961; chebi:17254), C7H8O2, charge 0, SMILES CC1=CC(O)=C(O)C=C1
- H2O (WATER; mnx:WATER), H2O, charge 0, SMILES [H]O[H]
EC numbers: 1.14.13.1 (salicylate 1-monooxygenase)

The same reaction in each source database:
- MetaCyc RXN-10079 (5-methylsalicylate hydroxylase): 5-methylsalicylate + dioxygen + NADH + 2 H+ => 4-methylcatechol + CO2 + H2O + NAD+
- ModelSEED rxn20843 (5-methylsalicylate hydroxylase; RXN-10079.c): NADH + O2 + 2 H+ + 5-methylsalicylate = H2O + NAD + CO2 + 4-Methylcatechol
